# plsX, putative phosphate acyltransferase (Escherichia coli K-12)

Lipid-related gene in the LIPID MAPS Proteome Database (LMP007695). Gene ID 946165. UniProt P27247.

Synonyms: ECK1076; JW5156
Summary: PlsX is homologous to the S. pneumoniae phosphate:acyl-ACP acyltransferase PlsX (UniProtKB: [More information is available at EcoGene: EG11437]. A mutation in plsX is required for the sn-glycerol-3-phosphate auxotrophic phenotype of a plsB mutant strain . [More information is available at EcoCyc: EG11437].
Catalytic Activity: Acyl-[acyl-carrier-protein] + phosphate = acyl-phosphate + [acyl-carrier-protein]. {ECO:0000255 HAMAP- Rule:MF_00019}.
Function: Catalyzes the reversible formation of acyl-phosphate (acyl-PO(4)) from acyl-[acyl-carrier-protein] (acyl-ACP). This enzyme utilizes acyl-ACP as fatty acyl donor, but not acyl-CoA. {ECO:0000255 HAMAP-Rule:MF_00019, ECO:0000269 PubMed:17645809}.
Pathway: Lipid metabolism; phospholipid metabolism. {ECO:0000255 HAMAP-Rule:MF_00019}.
Similarity: Belongs to the PlsX family. {ECO:0000255 HAMAP- Rule:MF_00019}.
Subcellular Location: Cytoplasm. Note=Associated with the membrane possibly through PlsY. {ECO:0000305}.
Subunit: Homodimer. Probably interacts with PlsY. {ECO:0000255 HAMAP-Rule:MF_00019}.
KEGG pathways: Glycerolipid metabolism; Glycerophospholipid metabolism; Metabolic pathways
GO function: oxidoreductase activity, acting on the CH-OH group of donors, NAD or NADP as acceptor (IEA); transferase activity, transferring acyl groups other than amino-acyl groups (IEA)
GO process: fatty acid biosynthetic process (IEA); phospholipid biosynthetic process (IGI)
GO component: cytoplasm (IEA)
Domains: FA_synthesis; Isopropylmalate dehydrogenase-like domain; Phospholipid_synth_PlsX-like